copper histidine
Mus musculus, Comparative Toxicogenomics Database, MeSH C098468

Copper histidine results in increased expression of mRNA:
- App (PMID 15467011)
